bromadiolone
Homo sapiens, Comparative Toxicogenomics Database, MeSH C021636

Bromadiolone results in decreased activity of protein:
- VKORC1, VKORC1L1 (PMID 29581108)

Interactions in context:
- bromadiolone inhibits the reaction [[6-fluorotestosterone co-treated with Norgestrel] binds to and results in increased activity of AR protein] (PMID 33049310)
- bromadiolone binds to and results in increased activity of NR1I2 protein (PMID 33049310)
- bromadiolone binds to and results in increased activity of PPARG protein (PMID 33049310)
- bromadiolone inhibits the reaction [VKORC1 protein results in increased reduction of Vitamin K 1] (PMID 29581108)
- bromadiolone inhibits the reaction [VKORC1L1 protein results in increased reduction of Vitamin K 1] (PMID 29581108)
